Pathway figure: Perspectives on benefit of early and prereperfusion hypothermia by pharmacological approach in stroke
Paper: Perspectives on benefit of early and prereperfusion hypothermia by pharmacological approach in stroke. Fengwu Li, et al. Brain Circ. 2022 Apr-Jun;8(2):69-75. PMC9336590, F1

Caption: Regulation of PH on gluconeogenesis through HIF-1α/XBP-1/FoxO1. Gluconeogenesis is a multistep metabolic process that generates glucose from pyruvate or a related three-carbon compound (lactate, alanine). Conversion of pyruvate to PEP via oxaloacetate, catalyzed by pyruvate carboxylase and PEP carboxy kinase is one of the irreversible steps in the gluconeogenic pathway. HIF-1α regulation and XBP-1-FoxO Signal play the key roles in gluconeogenic activity through PCKs. HIF: Hypoxia-inducible factor, XBP-1: X-box binding protein 1, FoxO: Forkhead box O, PEP: Phosphoenolpyruvate, PH: Pharmacological hypothermia, ROS: Reactive oxygen species, OAA: Oxaloacetate, PCK: Phosphoenolpyruvate carboxykinase, ER: Endoplasmic reticulum
